Regulon: FabR regulon
Organism: Xanthomonas axonopodis pv. citri str. 306
Source: RegPrecise 3
Regulator type: Transcription factor
Regulation mode: repressor
Size: 3 genes in 2 operons
Method: comparative genomics reconstruction; positions are relative to the first gene's start codon
Biological process: Fatty acid biosynthesis
Effector: Unsaturated acyl-CoA; Unsaturated acyl-ACP
Regulator family: TetR
Regulator locus tag: XAC3961
Regulog: FabR - Xanthomonadales

Regulated operons:
Operon desC-desB
  Site: AATATACAAGTGTATACA at -49 (score 6.2)
  desC (XAC3960): Flavodoxin reductases (ferredoxin-NADPH reductases) family 1
  desB (XAC3959): Acyl-CoA delta-9-desaturase, DesB
Operon fabR2
  Site: TGTATACACTTGTATATT at -61 (score 6.2)
  fabR2 (XAC3961): Unsaturated fatty acid biosythesis repressor FabR, TetR family
